Transcription factor: POLR1H (RNA polymerase I subunit H)
Species: Homo sapiens
Database: OmniPath curated transcription factor targets

Targets, with the resources that list them (2):
- BCL2 (BCL2 apoptosis regulator): TRRUST; PMID 16373708, 16609701
- ABCB1 (ATP binding cassette subfamily B member 1): TRRUST; PMID 16373708
